# cystin-1
KEGG ortholog K25402
Symbol: CYS1

## Genes in model organisms
- Homo sapiens (human): CYS1
- Rattus norvegicus (rat): Cys1
